An enzyme

[Reaction]
  (1) 4-amino-5-aminomethyl-2-methylpyrimidine + H2O = 4-amino-5-hydroxymethyl-2-methylpyrimidine + NH3
  (2) thiamine + H2O = 4-amino-5-hydroxymethyl-2-methylpyrimidine + 5-(2-hydroxyethyl)-4-methylthiazole

[Reactions in KEGG]
  4-Amino-5-aminomethyl-2-methylpyrimidine + H2O <=> 4-Amino-5-hydroxymethyl-2-methylpyrimidine + Ammonia (R09993)
  Thiamine + H2O <=> 4-Amino-5-hydroxymethyl-2-methylpyrimidine + 5-(2-Hydroxyethyl)-4-methylthiazole + H+ (R02133)

[Substrates]
  4-amino-5-aminomethyl-2-methylpyrimidine; H2O; thiamine

[Products]
  4-amino-5-hydroxymethyl-2-methylpyrimidine; NH3; 5-(2-hydroxyethyl)-4-methylthiazole

[Pathways]
  Thiamine metabolism (map00730)
  Metabolic pathways (map01100)

Name of this enzyme: aminopyrimidine aminohydrolase
EC 3.5.99.2
Class: Hydrolases > Acting on carbon-nitrogen bonds, other than peptide bonds > In other compounds
Systematic name: 4-amino-5-aminomethyl-2-methylpyrimidine aminohydrolase
Also called: thiaminase (ambiguous); thiaminase II; tenA (gene name)

[Comment]
  Previously known as thiaminase II, this enzyme is involved in the regeneration of the thiamine pyrimidine from degraded products, rather than in thiamine degradation, and participates in thiamine salvage pathways.

[Orthologs]
  thiaminase (transcriptional activator TenA) (tenA, K03707)
  hydroxymethylpyrimidine/phosphomethylpyrimidine kinase / thiaminase (THI20, K00877): budding yeast THI20, THI21

[History]
  EC 3.5.99.2 created 1961, modified 2011

[References]
  FUJITA A et al. The second type of bacterial thiaminase. J Vitaminol (Kyoto) 1:1-7 (1954) PMID:13243520
  Ikehata H. Purification of thiaminase II. J Gen Appl Microbiol 6:30-39 (1960)
  Toms AV et al. Structural characterization of the regulatory proteins TenA and TenI from Bacillus subtilis and identification of TenA as a thiaminase II. Biochemistry 44:2319-29 (2005) PMID:15709744
  Benach J et al. The 2.35 A structure of the TenA homolog from Pyrococcus furiosus supports an enzymatic function in thiamine metabolism. Acta Crystallogr D Biol Crystallogr 61:589-98 (2005) PMID:15858269
  Jenkins AH et al. A new thiamin salvage pathway. Nat Chem Biol 3:492-7 (2007) PMID:17618314
  Jenkins AL et al. Mutagenesis studies on TenA: a thiamin salvage enzyme from Bacillus subtilis. Bioorg Chem 36:29-32 (2008) PMID:18054064
  French JB et al. Structure of trifunctional THI20 from yeast. Acta Crystallogr D Biol Crystallogr 67:784-91 (2011) PMID:21904031
